Activated AMP-activated protein kinase prevents hepatic steatosis, oxidative stress and inflammation in primary chicken hepatocytes
Activated AMP-activated protein kinase prevents hepatic steatosis, oxidative stress and inflammation in primary chicken hepatocytes. Yao Yao, et al. Front Physiol. 2022;13:974825. PMC9493433, F9

Schematic illustration of the mechanism of activated AMPK prevents the occurrence and development of FLHS. The mitigative effect of activated AMPK signal on the lipid metabolism disorder, oxidative stress and inflammatory response trigerred by PO-stimualtion is mainly achieved through the activation of NRF-2 signaling pathway and the inhibition of NF-κB signaling pathway in primary chicken hepatocytes; which implied that AMPK may be a potential target factor for the prevention of FLHS occurrence in laying hens.

Text mining of the figure suggests these Homo sapiens genes: GABPA, NFE2L2, KEAP1, PRKAA1, PRKAA2, PRKAB1, PRKAB2, PRKAG1, PRKAG2, PRKAG3, NFKB1, SRCAP, ATIC
